Reaction: L-ascorbate 6-phosphate [side 1] + an [HPr]-L-histidine [side 1] = an [HPr protein]-Npi-phospho-L-histidine [side 1] + L-ascorbate [side 2]
Mass and charge balanced. Transport between compartments.
Compounds:
- L-ascorbate 6-phosphate (MNXM1371475; chebi:61698), C6H6O9P, charge -3, SMILES O=C1O[C@H]([C@@H](O)COP(=O)([O-])[O-])C([O-])=C1O
- an [HPr]-L-histidine (MNXM162244; metacycM:Hpr-Histidine), C6H7N3O*2, charge 0, SMILES [*]N[C@@H](CC1=CNC=N1)C([*])=O
- an [HPr protein]-Npi-phospho-L-histidine (MNXM162243; metacycM:Hpr-pi-phospho-L-histidines), C6H6N3O4P*2, charge -2, SMILES [*]N[C@@H](CC1=CN=CN1P(=O)([O-])[O-])C([*])=O
- L-ascorbate (MNXM727871; chebi:38290), C6H7O6, charge -1, SMILES O=C1O[C@H]([C@@H](O)CO)C([O-])=C1O

The same reaction in each source database:
- MetaCyc: an [HPr protein]-Npi-phospho-L-histidine [inside] + L-ascorbate [outside] => L-ascorbate 6-phosphate [inside] + an [HPr]-L-histidine [inside]

Names: protein-N(pi)-phosphohistidine--L-ascorbate phosphotransferase
EC numbers: 2.7.1.194 (protein-N(pi)-phosphohistidine--L-ascorbate phosphotransferase)
Source identifiers: MetaCyc RXN0-2461
MetaNetX MNXR140929
